MNXR201755: reaction in the MetaNetX namespace

Reaction: butanoate [side 1] + dehydroepiandrosterone 3-sulfate [side 2] = butanoate [side 2] + dehydroepiandrosterone 3-sulfate [side 1]
Mass and charge balanced. Transport between compartments.
Compounds:
- butanoate (MNXM458; chebi:17968), C4H7O2, charge -1, SMILES CCCC(=O)[O-]
- dehydroepiandrosterone 3-sulfate (MNXM736990; chebi:57905), C19H27O5S, charge -1, SMILES C[C@]12CC[C@H](OS(=O)(=O)[O-])CC1=CC[C@@H]1[C@@H]2CC[C@]2(C)C(=O)CC[C@@H]12

The same reaction in each source database:
- Rhea 72563: dehydroepiandrosterone 3-sulfate(in) + butanoate(out) = dehydroepiandrosterone 3-sulfate(out) + butanoate(in)
